Slamf1
Organism: Mus musculus
Protein name: Signaling lymphocytic activation molecule

Ligands in cell-cell communication lists:
- Slamf1 (Signaling lymphocytic activation molecule): listed by ConnectomeDB2025; PMID 25799045, 30058241